PIK3C2A, phosphatidylinositol-4-phosphate 3-kinase, catalytic subunit type 2 alpha (Homo sapiens)
============================================================

Lipid-related gene in the LIPID MAPS Proteome Database (LMP001532). Gene ID 5286. UniProt O00443.

Synonyms: CPK; PI3-K-C2(ALPHA); PI3-K-C2A
Map Location: 11p15.5-p14
Summary: The protein encoded by this gene belongs to the phosphoinositide 3-kinase (PI3K) family. PI3-kinases play roles in signaling pathways involved in cell proliferation, oncogenic transformation, cell survival, cell migration, and intracellular protein trafficking. This protein contains a lipid kinase catalytic domain as well as a C-terminal C2 domain, a characteristic of class II PI3-kinases. C2 domains act as calcium-dependent phospholipid binding motifs that mediate translocation of proteins to membranes, and may also mediate protein-protein interactions. The PI3-kinase activity of this protein is not sensitive to nanomolar levels of the inhibitor wortmanin. This protein was shown to be able to be activated by insulin and may be involved in integrin-dependent signaling. [provided by RefSeq, Jul 2008]
Similarity: Contains 2 C2 domains.
Similarity: Contains PI3K/PI4K domain.
Similarity: Contains PIK helical domain.
Reactome pathways: Synthesis of PIPs at the early endosome membrane; Synthesis of PIPs at the late endosome membrane
GO function: 1-phosphatidylinositol-3-kinase activity (IEA); ATP binding (IEA); phosphatidylinositol binding (IEA)
GO process: phosphatidylinositol-mediated signaling (IEA)
Domains: Armadillo-type fold; C2 domain; Phosphatidylinositol 3-/4-kinase, catalytic domain; Phosphatidylinositol 3-kinase Ras-binding (PI3K RBD) domain; Phosphatidylinositol 3-kinase, C2 domain; Phosphatidylinositol 3/4-kinase, conserved site; Phosphatidylinositol Kinase; Phosphoinositide 3-kinase, accessory (PIK) domain; Phox homologous domain; Protein kinase-like domain; Ubiquitin-related domain